sintGEM: N-Glycan biosynthesis
Organism: Sungouiella intermedia
3 reactions and 3 genes.

1. beta-1,4 mannosyltransferase (r_0228), EC 2.4.1.142
   GDP-alpha-D-mannose + N,N'-diacetylchitobiosyldiphosphodolichol -> beta-D-mannosyldiacetylchitobiosyldiphosphodolichol + GDP  (cytoplasm)
   Genes: YBR110W
   Evidence: PMID 6368538

2. dolichol kinase (r_0360), EC 2.7.1.108
   CTP + dolichol -> CDP + dolichyl phosphate + H+  (cytoplasm)
   Genes: YMR013C

3. dolichyl-phosphate D-mannosyltransferase (r_0361), EC 2.4.1.83
   dolichyl phosphate [cytoplasm] + GDP-alpha-D-mannose [cytoplasm] -> dolichyl D-mannosyl phosphate [endoplasmic reticulum] + GDP [cytoplasm]
   Genes: YPR183W

Genes: YBR110W, YMR013C, YPR183W